Curated chemical-gene interactions, Comparative Toxicogenomics Database
Organism: Homo sapiens

The compound binds to protein:
- CNR2 (PMID 21702498)

Compound: N-(adamantan-1-yl)-8-methoxy-4-oxo-1-pentyl-1,4-dihydroquinoline-3-carboxamide (MeSH C561593)
